PALD1: innate immunity interactions
Curated in InnateDB. Organism: Homo sapiens.

Complex of 10 interactors (physical association). anti tag coimmunoprecipitation, epithelial cell, embryonic kidney cell line, PMID 21903422
Complex of 13 interactors (physical association). anti tag coimmunoprecipitation, epithelial cell, embryonic kidney cell line, PMID 21903422
Complex of 8 interactors (physical association). anti tag coimmunoprecipitation, epithelial cell, embryonic kidney cell line, PMID 21903422